Organism: Homo sapiens
Source: CollecTRI2
Regulator class: DNA-binding transcription factor
Content: signed links from curated resources and from text mining of abstracts (ExTRI2); counts in brackets are statements of an increase or a decrease

Activated targets (67):
- CCND3 (cyclin D3): TFactS; PMID 12611887
- POU5F1 (POU class 5 homeobox 1): ExTRI2; PMID 31410735
- AKT1 (AKT serine/threonine kinase 1): ExTRI2 (2 up, 0 down); PMID 30286793, 33774025
- ABCB10 (ATP binding cassette subfamily B member 10): ExTRI2; PMID 25220178
- CDCA4 (cell division cycle associated 4): TFactS, GEREDB, DoRothEA_A (3 up, 0 down); PMID 16984923
- CDCA2 (cell division cycle associated 2): ExTRI2; PMID 34103686
- RRM2 (ribonucleotide reductase regulatory subunit M2): ExTRI2 (3 up, 0 down); PMID 37349644, 35716217
- CCR4 (C-C motif chemokine receptor 4): ExTRI2 (3 up, 0 down); PMID 33897281
- IL1B (interleukin 1 beta): ExTRI2 (2 up, 0 down); PMID 30286793
- CDC6 (cell division cycle 6): ExTRI2, TFactS, NTNU Curated, DoRothEA_A (4 up, 0 down); PMID 12411495
- MYOG (myogenin): ExTRI2; PMID 18256287
- MIR17HG (miR-17-92a-1 cluster host gene): ExTRI2; PMID 17135249
- TP53 (tumor protein p53): ExTRI2, GEREDB (3 up, 0 down); PMID 11095619, 12101227
- PCSK6 (proprotein convertase subtilisin/kexin type 6): ExTRI2, TFactS, GEREDB, NTNU Curated (4 up, 0 down); PMID 17825503
- MCM8 (minichromosome maintenance 8 homologous recombination repair factor): GEREDB; PMID 16325355
- MCM10 (minichromosome maintenance 10 replication initiation factor): TFactS, GEREDB, DoRothEA_A (3 up, 0 down); PMID 15195143
- SOX2 (SRY-box transcription factor 2): ExTRI2; PMID 31410735
- MCM6 (minichromosome maintenance complex component 6): TFactS, DoRothEA_A (2 up, 0 down); PMID 10327050
- TNF (tumor necrosis factor): ExTRI2 (2 up, 0 down); PMID 30286793
- GMNN (geminin DNA replication inhibitor): TFactS, GEREDB (2 up, 0 down); PMID 14990995
- BAX (BCL2 associated X, apoptosis regulator): ExTRI2, GEREDB (2 up, 0 down); PMID 11095619
- IL1A (interleukin 1 alpha): ExTRI2 (3 up, 0 down); PMID 30286793, 24397353
- BCL2 (BCL2 apoptosis regulator): ExTRI2; PMID 11559537
- CDCA7 (cell division cycle associated 7): ExTRI2, TFactS, NTNU Curated, DoRothEA_A (2 up, 0 down); PMID 16580749
- PLK4 (polo like kinase 4): TFactS, DoRothEA_A (2 up, 0 down); PMID 18439978
- E2F1 (E2F transcription factor 1): ExTRI2, TFactS, DoRothEA_A (2 up, 1 down); PMID 7958836, 11754817
- PLK3 (polo like kinase 3): TFactS; PMID 18439978
- CHEK2 (checkpoint kinase 2): ExTRI2; PMID 15024084
- CCNE1 (cyclin E1): ExTRI2, SIGNOR, GEREDB, NTNU Curated (7 up, 1 down); PMID 8649818, 19798698, 18355447, 36375317
- MYD88 (MYD88 innate immune signal transduction adaptor): ExTRI2; PMID 30286793
- CIT (citron rho-interacting serine/threonine kinase): ExTRI2; PMID 38098450, 37801613, 27795297
- MCM7 (minichromosome maintenance complex component 7): TFactS, GEREDB, DoRothEA_A (3 up, 0 down); PMID 14990995
- FOXM1 (forkhead box M1): ExTRI2; PMID 36140689
- CDKN2A (cyclin dependent kinase inhibitor 2A): ExTRI2, TFactS, NTNU Curated (2 up, 0 down); PMID 11883935, 12101227
- FBXO43 (F-box protein 43): TFactS; PMID 18439978
- NPAT (nuclear protein, coactivator of histone transcription): TFactS; PMID 12665581
- POLE3 (DNA polymerase epsilon 3, accessory subunit): TFactS; PMID 16403426
- DCK (deoxycytidine kinase): ExTRI2 (2 up, 0 down); PMID 35716217
- MAP3K5 (mitogen-activated protein kinase kinase kinase 5): HTRI, TRRUST, TFactS, DoRothEA_A (2 up, 0 down); PMID 16512785
- SGK1 (serum/glucocorticoid regulated kinase 1): ExTRI2; PMID 35075115
- FOXO1 (forkhead box O1): TFactS; PMID 17482685
- FBN2 (fibrillin 2): TFactS; PMID 19142862
- ECE1 (endothelin converting enzyme 1): ExTRI2, NTNU Curated (5 up, 0 down); PMID 12566389, 19752322
- MCM4 (minichromosome maintenance complex component 4): ExTRI2 (3 up, 0 down); PMID 28537669, 25362258, 37028609
- CDCA7L (cell division cycle associated 7 like): ExTRI2; PMID 36893788
- CDK1 (cyclin dependent kinase 1): ExTRI2, NTNU Curated (4 up, 0 down); PMID 15510213, 36140689, 36375317
- FBXO5 (F-box protein 5): ExTRI2, TFactS; PMID 18439978, 38212299
- MCM2 (minichromosome maintenance complex component 2): GEREDB; PMID 12612083
- NBR1 (NBR1 autophagy cargo receptor): ExTRI2; PMID 37097629
- TP53BP2 (tumor protein p53 binding protein 2): ExTRI2, TFactS, NTNU Curated (4 up, 0 down); PMID 15731768, 15592436
- STAT1 (signal transducer and activator of transcription 1): ExTRI2; PMID 30286793
- PLK1 (polo like kinase 1): TFactS, DoRothEA_A (2 up, 0 down); PMID 18439978
- PPP1R13B (protein phosphatase 1 regulatory subunit 13B): ExTRI2, TFactS, NTNU Curated (3 up, 0 down); PMID 15731768
- MIRLET7A1 (microRNA let-7a-1): ExTRI2; PMID 24240124
- TOPBP1 (DNA topoisomerase II binding protein 1): TFactS, GEREDB (2 up, 0 down); PMID 15195143
- FGFR2 (fibroblast growth factor receptor 2): ExTRI2, TFactS, GEREDB, NTNU Curated (4 up, 0 down); PMID 12944911
- ASF1B (anti-silencing function 1B histone chaperone): TFactS, DoRothEA_A (2 up, 0 down); PMID 17328667
- MYCN (MYCN proto-oncogene, bHLH transcription factor): ExTRI2, HTRI, TFactS, NTNU Curated, DoRothEA_A (3 up, 0 down); PMID 12438307
- SIRT1 (sirtuin 1): ExTRI2; PMID 28919418, 36140689
- CCNA2 (cyclin A2): ExTRI2 (4 up, 0 down); PMID 12724419, 25362258, 18628254, 15718499
- PFKFB4 (6-phosphofructo-2-kinase/fructose-2,6-biphosphatase 4): ExTRI2 (2 up, 0 down); PMID 33774025
- BMI1 (BMI1 proto-oncogene, polycomb ring finger): ExTRI2; PMID 24446828
- DLEU2 (deleted in lymphocytic leukemia 2): ExTRI2; PMID 35075115
- CDT1 (chromatin licensing and DNA replication factor 1): TFactS, GEREDB, DoRothEA_A (3 up, 0 down); PMID 14990995
- HMGA1 (high mobility group AT-hook 1): ExTRI2; PMID 24446828
- CALB2 (calbindin 2): ExTRI2; PMID 26848772
- ORC2 (origin recognition complex subunit 2): GEREDB; PMID 12612083

Repressed targets (31):
- AHR (aryl hydrocarbon receptor): ExTRI2, NTNU Curated; PMID 20573986
- AIP (AHR interacting HSP90 co-chaperone): ExTRI2; PMID 20573986
- APAF1 (apoptotic peptidase activating factor 1): ExTRI2; PMID 18628254
- ARNT (aryl hydrocarbon receptor nuclear translocator): ExTRI2, NTNU Curated; PMID 20573986
- BIRC5 (baculoviral IAP repeat containing 5): ExTRI2, TFactS, NTNU Curated (2 up, 3 down); PMID 15271987, 17916908
- BRD4 (bromodomain containing 4): ExTRI2; PMID 27081696
- CASP6 (caspase 6): ExTRI2; PMID 18628254
- CCNE2 (cyclin E2): ExTRI2 (3 up, 1 down); PMID 28537669, 36375317
- CDKN1A (cyclin dependent kinase inhibitor 1A): ExTRI2, NTNU Curated (2 up, 1 down); PMID 17167174
- CHEK1 (checkpoint kinase 1): ExTRI2, NTNU Curated (0 up, 2 down); PMID 24038359
- CPT2 (carnitine palmitoyltransferase 2): ExTRI2 (0 up, 3 down); PMID 33771899
- CXCL8 (C-X-C motif chemokine ligand 8): ExTRI2; PMID 36140689
- DIRAS3 (DIRAS family GTPase 3): NTNU Curated; PMID 16638845
- E2F3 (E2F transcription factor 3): ExTRI2; PMID 29617434
- ERBB2 (erb-b2 receptor tyrosine kinase 2): ExTRI2; PMID 19142864
- EZH2 (enhancer of zeste 2 polycomb repressive complex 2 subunit): ExTRI2; PMID 35003347
- FASLG (Fas ligand): ExTRI2 (2 up, 2 down); PMID 35008734
- HMOX1 (heme oxygenase 1): ExTRI2; PMID 36291740
- IL10 (interleukin 10): ExTRI2 (1 up, 1 down); PMID 34569195
- IL6 (interleukin 6): ExTRI2 (1 up, 1 down); PMID 29422529, 36140689, 24240124
- MCM5 (minichromosome maintenance complex component 5): ExTRI2, TFactS, NTNU Curated, DoRothEA_A (2 up, 5 down); PMID 10327050, 24038359, 36375317
- MDM2 (MDM2 proto-oncogene): ExTRI2, GEREDB (0 up, 2 down); PMID 11172602
- MMP13 (matrix metallopeptidase 13): ExTRI2; PMID 35003347
- MNDA (myeloid cell nuclear differentiation antigen): ExTRI2; PMID 18424712
- MYC (MYC proto-oncogene, bHLH transcription factor): ExTRI2; PMID 36375317, 25362258, 11279041
- PCNA (proliferating cell nuclear antigen): GEREDB, NTNU Curated (0 up, 3 down); PMID 12468739
- PECAM1 (platelet and endothelial cell adhesion molecule 1): ExTRI2 (0 up, 2 down); PMID 37365680
- SERPINE1 (serpin family E member 1): GEREDB; PMID 17230448
- SPTLC1 (serine palmitoyltransferase long chain base subunit 1): ExTRI2; PMID 37300925
- TERT (telomerase reverse transcriptase): TFactS, GEREDB, NTNU Curated (0 up, 3 down); PMID 12368233
- TNIK (TRAF2 and NCK interacting kinase): ExTRI2; PMID 35579981

Targets with no sign in the literature, given a positive sign by the database's default rules (14):
- BRCA1 (BRCA1 DNA repair associated): HTRI; PMID 17106239
- MYBL2 (MYB proto-oncogene like 2): ExTRI2; PMID 35135230
- KPNB1 (karyopherin subunit beta 1): ExTRI2; PMID 22125623
- ITGA6 (integrin subunit alpha 6): ExTRI2; PMID 32806777
- XRCC1 (X-ray repair cross complementing 1): ExTRI2; PMID 19031698
- CCNL2 (cyclin L2): ExTRI2; PMID 19066456
- CDK2 (cyclin dependent kinase 2): ExTRI2; PMID 25362258, 9780003
- CDC45 (cell division cycle 45): TFactS
- RB1 (RB transcriptional corepressor 1): ExTRI2; PMID 9780003
- KPNA2 (karyopherin subunit alpha 2): ExTRI2; PMID 22125623
- CUX1 (cut like homeobox 1): TRRUST; PMID 18347061
- MIR3666 (microRNA 3666): ExTRI2; PMID 31957837
- POLD3 (DNA polymerase delta 3, accessory subunit): ExTRI2; PMID 12748276
- MT1G (metallothionein 1G): HTRI; PMID 15735762

Regulator: E2F2 (E2F transcription factor 2)
